Reaction: Phosphate + NAD+ + D-Glyceraldehyde <-> NADH + H+ + 1-Phospho-D-glycerate (SABIO-RK)

Homo sapiens: glyceraldehyde-3-phosphate dehydrogenase (phosphorylating) (EC 1.2.1.12), GAPDH (P04406). Source: Heterogeneity of glyceraldehyde-3-phosphate dehydrogenase from human brain (PMID 3370218).
  D-Glyceraldehyde + Phosphate + NAD+ => 1-Phospho-D-glycerate + NADH + H+; tissue brain; pH 7, 25 °C; concentration(D-Glyceraldehyde) 1e-06 to 0.00025 M, Km(D-Glyceraldehyde) 0.0001 M, concentration(NAD+) 0.0005 M, concentration(Phosphate) 0.01 M